Organism: Pseudomonas aeruginosa PAO1
Location: Unknown
General function: metabolic process, oxidation-reduction process
Specific function: oxidoreductase activity, acting on the CH-CH group of donors, flavin adenine dinucleotide binding

Gene Ontology
Function: oxidoreductase activity, acting on the CH-CH group of donors; flavin adenine dinucleotide binding
Process: metabolic process; oxidation-reduction process

Protein: hypothetical protein (PA3939)